Pathway: Carotenoid biosynthesis
Organism: Neurospora crassa (strain ATCC 24698 / 74-OR23-1A / CBS 708.71 / DSM 1257 / FGSC 987)

Class: Carotenoid biosynthesis

Member: Carotenoid dioxygenase, gene cao-2, UniProt A7UXI1, EC 1.13.11.59
  torulene + O2 => 4'-apo-beta-carotenal + 3-methyl-2-butenal [RHEA:31519] PMID:17610084
  Cofactors: Fe(2+)
  Location: Cytoplasm, cytosol
  Function: Torulene dioxygenase; part of pathway that mediates the biosynthesis of neurosporaxanthin, a carboxylic apocarotenoid acting as an essential protective pigments and leading to orange pigmentation (PubMed:17610084). Cao-2 mediates the cleavage of torulene into beta-apo-4'-carotenal, the aldehyde corresponding to the acidic neurosporaxanthin (PubMed:17610084). Is not able to use gamma-carotene (that it is not desaturated at the C4'-C5' bond) as substrate, which suggests a high specificity of cao-2 in cleaving the C4'-C5' double bond (PubMed:17610084). Neurosporaxanthin is synthesized from geranyl-geranyl pyrophosphate (GGPP) through several enzymatic activities. Phytoene synthase activity performed by the bifunctional enzyme al-2 first produces phytoene from geranyl-geranyl pyrophosphate (GGPP). The phytoene dehydrogenase al-1 then introduces 5 desaturations to lead to 3,4-didehydrolycopene via the intermediates phytofluene, zeta-carotene, neurosporene and lycopene. Al-2 cyclase activity then converts 3,4-didehydrolycopene into torulene. Al-2 can also convet lycopene into gamma-carotene which in turn is converted to beta-carotene by an additional al-2 cyclization reaction. Torulene is the substrate of the dioxidase cao-2 that breaks the molecule, removing five carbon atoms to yield beta-apo-4'-carotenal, whereas the aldehyde dehydrogenase ylo-1 mediates the last step by converting beta-apo-4'-carotenal into neurosporaxanthin (Probable).
  Evidence for the pathway: experimental (PMID:17610084)
